(GlcA)5 (GlcNAc)6
KEGG glycan G04539

## Properties
  Mass: 2117.8
  Composition: (GlcA)5 (GlcNAc)6

## Cross-references
  CCSD
  GlyTouCan: G86480QA
  JCGGDB: JCGG-STR011023
